HBA2: innate immunity interactions
Curated in InnateDB. Organism: Homo sapiens.

- HBA2 physically interacts with TSC1 (physical interaction). two hybrid, PMID 17355907